A KEGG ortholog group

## Functional classification
KEGG Orthology (KO) > Brite Hierarchies > Protein families: metabolism > Glycosyltransferases
Glycosyltransferases > Others > Other glycosyltransferases

The ortholog described above: teichuronic acid biosynthesis glycosyltransferase TuaC
KEGG ortholog K16697
Symbol: tuaC
EC: 2.4.-.-

## Genes in model organisms
Bacillus subtilis subsp. subtilis 168: tuaC

## Cross-references
COG: COG0438
CAZy: GT4

## References
Soldo B et al. Teichuronic acid operon of Bacillus subtilis 168. Mol Microbiol 31:795-805 (1999) doi:10.1046/j.1365-2958.1999.01218.x
